Left side:
- 3-deoxyglucosone: CHEBI:60777; formula C6H10O5, charge 0; SMILES O=CC(=O)C[C@H](O)[C@H](O)CO
- NAD(+) [NAD(1−)]: CHEBI:57540; formula C21H26N7O14P2, charge -1; SMILES NC(=O)c1ccc[n+]([C@@H]2O[C@H](COP(=O)([O-])OP(=O)([O-])OC[C@H]3O[C@@H](n4cnc5c(N)ncnc54)[C@H](O)[C@@H]3O)[C@@H](O)[C@H]2O)c1
- H2O [water]: CHEBI:15377; formula H2O, charge 0; SMILES O
Right side:
- 2-dehydro-3-deoxy-D-gluconate: CHEBI:57990; formula C6H9O6, charge -1; SMILES O=C([O-])C(=O)C[C@H](O)[C@H](O)CO
- NADH [NADH(2−)]: CHEBI:57945; formula C21H27N7O14P2, charge -2; SMILES NC(=O)C1=CN([C@@H]2O[C@H](COP(=O)([O-])OP(=O)([O-])OC[C@H]3O[C@@H](n4cnc5c(N)ncnc54)[C@H](O)[C@@H]3O)[C@@H](O)[C@H]2O)C=CC1
- 2 x H(+) [hydron]: CHEBI:15378; formula H, charge 1; SMILES [H+]
Reaction SMILES (left to right): [H]C(=O)C(=O)C[C@H](O)[C@H](O)CO.NC(=O)C1=CC=C[N+]([C@@H]2O[C@H](COP(=O)([O-])OP(=O)([O-])OC[C@H]3O[C@@H](N4C=NC5=C4N=CN=C5N)[C@H](O)[C@@H]3O)[C@@H](O)[C@H]2O)=C1.[H]O[H]>>O=C([O-])C(=O)C[C@H](O)[C@H](O)CO.NC(=O)C1=CN([C@@H]2O[C@H](COP(=O)([O-])OP(=O)([O-])OC[C@H]3O[C@@H](N4C=NC5=C4N=CN=C5N)[C@H](O)[C@@H]3O)[C@@H](O)[C@H]2O)C=CC1.[H+].[H+]
Status: approved, chemically balanced.

Enzymes curated in Swiss-Prot (10 proteins, 10 organisms):
- Homo sapiens (Human): ALDH1A1, Aldehyde dehydrogenase 1A1 (P00352; physiological direction left-to-right; experimental; PMID:17175089)
- Bos taurus (Bovine): ALDH1A1, Aldehyde dehydrogenase 1A1 (P48644; physiological direction left-to-right; by similarity)
- Equus caballus (Horse): ALDH1A1, Aldehyde dehydrogenase 1A1 (P15437; physiological direction left-to-right; by similarity)
- Gallus gallus (Chicken): ALDH1A1, Aldehyde dehydrogenase 1A1 (P27463; physiological direction left-to-right; by similarity)
- Macaca fascicularis (Crab-eating macaque) (Cynomolgus monkey): ALDH1A1, Aldehyde dehydrogenase 1A1 (Q8HYE4; physiological direction left-to-right; by similarity)
- Mesocricetus auratus (Golden hamster): ALDH1A1, Aldehyde dehydrogenase 1A1 (P86886; physiological direction left-to-right; by similarity)
- Mus musculus (Mouse): Aldh1a1, Aldehyde dehydrogenase 1A1 (P24549; physiological direction left-to-right; by similarity)
- Oryctolagus cuniculus (Rabbit): ALDH1A1, Aldehyde dehydrogenase 1A1 (Q8MI17; physiological direction left-to-right; by similarity)
- Ovis aries (Sheep): ALDH1A1, Aldehyde dehydrogenase 1A1 (P51977; physiological direction left-to-right; by similarity)
- Rattus norvegicus (Rat): Aldh1a1, Aldehyde dehydrogenase 1A1 (P51647; physiological direction left-to-right; by similarity)

Literature: PMID:17175089

These participants make up RHEA:67244: 3-deoxyglucosone + NAD(+) + H2O = 2-dehydro-3-deoxy-D-gluconate + NADH + 2 H(+)
Gene Ontology function: GO:0106373 3-deoxyglucosone dehydrogenase (NAD+) activity
Specific form of: an aldehyde + NAD(+) + H2O = a carboxylate + NADH + 2 H(+) (RHEA:16185)
